Pathway figure: Schematic diagram showing the RAS-MAPK signal transduction pathway and affected disease genes in disorders of the neurocardiofacialcutaneous syndrome family
Paper: Noonan Syndrome: Clinical Aspects and Molecular Pathogenesis. M. Tartaglia, et al. Mol Syndromol. 2010 Feb;1(1):2-26. PMC2858523, F1
Possible Homo sapiens genes, matched automatically to the figure's text: HRAS, CS, KRAS, GRB2, SOS1, RAF1, BRAF, SPRED1, SHOC2

Caption: Schematic diagram showing the RAS-MAPK signal transduction pathway and affected disease genes in disorders of the neurocardiofacialcutaneous syndrome family. The double ovals in dark grey and the light grey ovals represent generic dimerized cell-surface receptors binding to their ligand. Abbreviations: CFCS, cardiofaciocutaneous syndrome; CS: Costello syndrome; LS, LEOPARD syndrome; NF1, neurofibromatosis type 1; NFLS, neurofibromatosis type 1-like syndrome (also termed Legius syndrome); NFNS, neurofibromatosis-Noonan syndrome; NS, Noonan syndrome; NS/LAH, Noonan-like syndrome with loose anagen hair.
